A drug

[Properties]
- Formula: C19H25BN4O4. H2O
- Exact mass: 402.2075
- Mol weight: 402.25

[Efficacy]
- Antineoplastic, Proteasome inhibitor

[Targets]
- PSMB5

[Pathways of the targets]
- Proteasome (hsa03050)

[Class]
- Antineoplastic
- DG03134  Proteasome inhibitor

Name of this drug: Bortezomib hydrate (JAN)
KEGG drug D12311

[Classification]
- Anatomical Therapeutic Chemical (ATC) classification > L ANTINEOPLASTIC AND IMMUNOMODULATING AGENTS > L01 ANTINEOPLASTIC AGENTS > L01X OTHER ANTINEOPLASTIC AGENTS > L01XG Proteasome inhibitors > L01XG01 Bortezomib
- Therapeutic category of drugs in Japan > 4  Agents affecting cellular function > 42  Antineoplastics > 429  Miscellaneous > 4291  Other Antitumors
- Drug groups > Antineoplastic > DG03134  Proteasome inhibitor > DG03219  Bortezomib
- Target-based classification of drugs > Peptidases and inhibitors > Threonine peptidases > Proteasome family > PSMB5

[Comment]
- Therapeutic category: 4291
- ATC code: L01XG01
- Chemical structure group: DG03219
- Product (DG03219): D03150<JP/US> D12311<JP/US>

[Cross-references]
- CAS: 1610526-91-4
- PubChem: 497620724
